MNXR197638: cyanidine 3,5-diglucoside beta-glucosidase

Reaction: D-glucose (MNXM1364061) + Cyanidin 3-O-glucoside (MNXM1371016) = Cyanin (MNXM1371152) + H2O (WATER)
Mass and charge balanced.
Compounds:
- D-glucose (MNXM1364061; chebi:4167), C6H12O6, charge 0, SMILES OC[C@H]1OC(O)[C@H](O)[C@@H](O)[C@@H]1O
- Cyanidin 3-O-glucoside (MNXM1371016; seedM:cpd05511), C21H20O11, charge 0, SMILES O=C1C=C(O)C=C2OC(C3=CC=C(O)C(O)=C3)=C(O[C@@H]3O[C@H](CO)[C@@H](O)[C@H](O)[C@H]3O)C=C12
- Cyanin (MNXM1371152; seedM:cpd05546), C27H30O16, charge 0, SMILES O=C1C=C2OC(C3=CC=C(O)C(O)=C3)=C(O[C@@H]3O[C@H](CO)[C@@H](O)[C@H](O)[C@H]3O)C=C2C(O[C@@H]2O[C@H](CO)[C@@H](O)[C@H](O)[C@H]2O)=C1
- H2O (WATER; mnx:WATER), H2O, charge 0, SMILES [H]O[H]

The same reaction in each source database:
- ModelSEED rxn45735 (cyanidine 3,5-diglucoside beta-glucosidase): H2O + cyanidin-3,5-diglucoside = D-Glucose + Cyanidin 3-O-glucoside
